14 reactions in ModelSEED biochemistry, ordered through shared intermediates.

1. rxn25106 | RXN-8721.c | beta-Glucogallin + Pentagalloyl-beta-D-glucose <=> beta-D-Glucose + 4-O-digalloyl-1,2,3,6-tetra-O-beta-D-galloylglucose | EC 2.3.1.-; dG'0 4.5 +/- 0.6 kcal/mol (eQuilibrator)
2. rxn25112 | RXN-8727.c | beta-Glucogallin + 4-O-digalloyl-1,2,3,6-tetra-O-beta-D-galloylglucose <=> beta-D-Glucose + 2,4-O-digalloyl-1,3,6-tri-O-beta-D-galloylglucose | EC 2.3.1.-; dG'0 4.6 +/- 0.6 kcal/mol (eQuilibrator)
3. rxn25107 | RXN-8722.c | beta-Glucogallin + Pentagalloyl-beta-D-glucose <=> beta-D-Glucose + 3-O-digalloyl-1,2,4,6-tetra-O-beta-D-galloylglucose | EC 2.3.1.-; dG'0 4.5 +/- 0.6 kcal/mol (eQuilibrator)
4. rxn25111 | RXN-8726.c | beta-Glucogallin + 3-O-digalloyl-1,2,4,6-tetra-O-beta-D-galloylglucose <=> beta-D-Glucose + 3-O-trigalloyl-1,2,4,6-tetra-O-beta-D-galloylglucose | EC 2.3.1.-; dG'0 4.7 +/- 0.6 kcal/mol (eQuilibrator)
5. rxn25108 | RXN-8723.c | beta-Glucogallin + Pentagalloyl-beta-D-glucose <=> beta-D-Glucose + 2-O-digalloyl-1,3,4,6-tetra-O-beta-D-galloylglucose | EC 2.3.1.-; dG'0 4.5 +/- 0.6 kcal/mol (eQuilibrator)
6. rxn25109 | RXN-8724.c | beta-Glucogallin + 2-O-digalloyl-1,3,4,6-tetra-O-beta-D-galloylglucose <=> beta-D-Glucose + 2,3-O-digalloyl-1,4,6-tri-O-beta-D-galloylglucose | EC 2.3.1.-; dG'0 4.6 +/- 0.6 kcal/mol (eQuilibrator)
7. rxn25110 | RXN-8725.c | beta-Glucogallin + 2-O-digalloyl-1,3,4,6-tetra-O-beta-D-galloylglucose <=> beta-D-Glucose + 2,4-O-digalloyl-1,3,6-tri-O-beta-D-galloylglucose | EC 2.3.1.-; dG'0 4.6 +/- 0.6 kcal/mol (eQuilibrator)
8. rxn42357 | unnamed reaction | beta-Glucogallin + 4-O-digalloyl-1,2,3,6-tetra-O-beta-D-galloylglucose <=> D-Glucose + 2,4-O-digalloyl-1,3,6-tri-O-beta-D-galloylglucose | dG'0 4.5 +/- 0.6 kcal/mol (eQuilibrator)
9. rxn41457 | unnamed reaction | beta-Glucogallin + Pentagalloyl-beta-D-glucose <=> D-Glucose + 2-O-digalloyl-1,3,4,6-tetra-O-beta-D-galloylglucose | dG'0 4.4 +/- 0.6 kcal/mol (eQuilibrator)
10. rxn44992 | unnamed reaction | beta-Glucogallin + 2-O-digalloyl-1,3,4,6-tetra-O-beta-D-galloylglucose <=> D-Glucose + 2,4-O-digalloyl-1,3,6-tri-O-beta-D-galloylglucose | dG'0 4.5 +/- 0.6 kcal/mol (eQuilibrator)
11. rxn44850 | unnamed reaction | beta-Glucogallin + Pentagalloyl-beta-D-glucose <=> D-Glucose + 3-O-digalloyl-1,2,4,6-tetra-O-beta-D-galloylglucose | dG'0 4.4 +/- 0.6 kcal/mol (eQuilibrator)
12. rxn42708 | unnamed reaction | beta-Glucogallin + 3-O-digalloyl-1,2,4,6-tetra-O-beta-D-galloylglucose <=> D-Glucose + 3-O-trigalloyl-1,2,4,6-tetra-O-beta-D-galloylglucose | dG'0 4.5 +/- 0.6 kcal/mol (eQuilibrator)
13. rxn47073 | unnamed reaction | beta-Glucogallin + Pentagalloyl-beta-D-glucose <=> D-Glucose + 4-O-digalloyl-1,2,3,6-tetra-O-beta-D-galloylglucose | dG'0 4.4 +/- 0.6 kcal/mol (eQuilibrator)
14. rxn47353 | unnamed reaction | beta-Glucogallin + 2-O-digalloyl-1,3,4,6-tetra-O-beta-D-galloylglucose <=> D-Glucose + 2,3-O-digalloyl-1,4,6-tri-O-beta-D-galloylglucose | dG'0 4.5 +/- 0.6 kcal/mol (eQuilibrator)

The MetaCyc pathway above is gallotannin biosynthesis.
Classes: Hydrolyzable Tannin Biosynthesis; Phenylpropanoid Derivative Biosynthesis; Secondary Metabolite Biosynthesis
Contained in: superpathway of hydrolyzable tannin biosynthesis